EC 2.7.1.49: hydroxymethylpyrimidine kinase (BRENDA) (part 1 of 2)
Reaction: ATP + 4-Amino-5-hydroxymethyl-2-methylpyrimidine = ADP + 4-amino-5-phosphonooxymethyl-2-methylpyrimidine
Class: Transferases > Transferring phosphorus-containing groups > Phosphotransferases with an alcohol group as acceptor
Synonyms: 4-amino-5-hydroxymethyl-2-methyl pyrimidine kinase, 4-amino-5-hydroxymethyl-2-methylpyrimidine (phosphate) kinase, 4-amino-5-hydroxymethyl-2-methylpyrimidine kinase, 4-amino-5-hydroxymethyl-2-methylpyrimidine pyrophosphate kinase, EC 2.7.1.14, EC 2.7.1.35, HMP kinase, HMP/HMP-P kinase, hydroxymethylpyrimidine kinase (phosphorylating), More, pyridoxal kinase, SAV0580, Thi20, Thi20p, THI3, ThiD
BRENDA pathways: vitamin B1 metabolism; vitamin B6 metabolism
KEGG pathways: Thiamine metabolism; Vitamin B6 metabolism
MetaCyc pathways: 4-amino-2-methyl-5-diphosphomethylpyrimidine biosynthesis I; 4-amino-2-methyl-5-diphosphomethylpyrimidine biosynthesis II; hydroxymethylpyrimidine salvage; pyridoxal 5'-phosphate salvage I; pyridoxal 5'-phosphate salvage II (plants); thiamine diphosphate salvage IV (yeast); thiamine phosphate formation from pyrithiamine and oxythiamine (yeast)

Protein:
- Arabidopsis thaliana, Zea mays, Plasmodium falciparum [Kim 1998, Rapala-Kozik 2007, Wrenger 2006]
- 2 isozymes Thi20p and Thi21p encoded by 2 redundant genes THI20 and THI21; Saccharomyces cerevisiae, Saccharomyces cerevisiae YPH500 [Kawasaki 2005]
- BL21(DE3); Escherichia coli [Reddick 1998]
- BL21(DE3) (pLysS); Escherichia coli BL21(DE3) (pLysS) [Mizote 1999]
- K-12; Escherichia coli [Mizote 1989]
- bakers' yeast; Saccharomyces cerevisiae [Lewin 1961]
- bv. viciae strain 3841; Rhizobium leguminosarum [Karunakaran 2006]
- gene annotated ThiD, instead of YjbV; Bacillus subtilis [Park 2004]
- A0A0H3JTP0; Staphylococcus aureus, Staphylococcus aureus ATCC 700699 [Nodwell 2014]
- BTH1 (O48881) (rape); Brassica napus [Kim 1998]
- THI20 (Q08224) (bifunctional hydroxymethylpyrimidine/phosphomethylpyrimidine kinase); Saccharomyces cerevisiae [French 2011]
- THI20 (Q08224) (trifunctional enzyme EC 3.5.99.2/EC 2.7.1.49/EC 2.7.4.7); Saccharomyces cerevisiae [Haas 2005]
- THI20 (Q08224) (trifunctional enzyme: EC 3.5.99.2/EC 2.7.1.49/EC 2.7.4.7); Saccharomyces cerevisiae [Onozuka 2008]
- thiD (D4GV38); Haloferax volcanii, Haloferax volcanii ATCC 29605, Haloferax volcanii DS2, Haloferax volcanii DSM 3757, Haloferax volcanii JCM 8879, Haloferax volcanii NBRC 14742, Haloferax volcanii NCIMB 2012, Haloferax volcanii VKM B-1768 [Hwang 2017]
- thiD (P55882); Salmonella enterica subsp. enterica serovar Typhimurium, Salmonella enterica subsp. enterica serovar Typhimurium ATCC 700720, Salmonella enterica subsp. enterica serovar Typhimurium SGSC1412 [Castro-Fernandez 2014, Cea 2020]
- thiD (P66915) (bifunctional hydroxymethylpyrimidine/phosphomethylpyrimidine kinase); Staphylococcus aureus [Nodwell 2012]
- thiD (P76422); Escherichia coli, Escherichia coli BW25113 [Thamm 2017]
- thiD (P76422) (BL21(DE3) (pLysS); thiD (P76422): nucleotide sequence of thiD); Escherichia coli [Mizote 1999]
- TTHA0680 (Q5SKG3); Thermus thermophilus, Thermus thermophilus ATCC 27634, Thermus thermophilus DSM 579 [Cea 2020]

Reaction and mechanism:
- ATP + 4-amino-5-hydroxymethyl-2-methylpyrimidine = ADP + 4-amino-2-methyl-5-(phosphooxymethyl)pyrimidine (ordered sequential mechanism); Salmonella enterica subsp. enterica serovar Typhimurium, Thermus thermophilus [Cea 2020]

Natural substrates and products:
- the enzyme has both a biosynthetic and a salvage pathway function; Bacillus subtilis [Park 2004]
- ATP + 2-methyl-4-amino-5-hydroxymethylpyrimidine -> ADP + 2-methyl-4-amino-5-phosphomethylpyrimidine (involved in thiamine biosynthetic pathway, first steps); Arabidopsis thaliana, Brassica napus, Saccharomyces cerevisiae, Escherichia coli, Escherichia coli BL21(DE3) (pLysS) [Kim 1998, Lewin 1961, Mizote 1989, Reddick 1998, Mizote 1999]
- ATP + 4-amino-2-methyl-5-(phosphooxymethyl)pyrimidine -> ADP + 4-amino-2-methyl-5-(diphosphooxymethyl)pyrimidine; Salmonella enterica subsp. enterica serovar Typhimurium, Thermus thermophilus, Salmonella enterica subsp. enterica serovar Typhimurium SGSC1412, Salmonella enterica subsp. enterica serovar Typhimurium ATCC 700720, Thermus thermophilus DSM 579, Thermus thermophilus ATCC 27634, Escherichia coli, Escherichia coli BW25113, Haloferax volcanii, Haloferax volcanii NCIMB 2012, Haloferax volcanii JCM 8879, Haloferax volcanii DS2, Haloferax volcanii DSM 3757, Haloferax volcanii ATCC 29605, Haloferax volcanii NBRC 14742, Haloferax volcanii VKM B-1768 [Cea 2020, Thamm 2017, Hwang 2017]
- ATP + 4-amino-5-hydroxymethyl-2-methylpyrimidine -> ADP + 4-amino-2-methyl-5-(phosphooxymethyl)pyrimidine; Salmonella enterica subsp. enterica serovar Typhimurium, Thermus thermophilus, Salmonella enterica subsp. enterica serovar Typhimurium SGSC1412, Salmonella enterica subsp. enterica serovar Typhimurium ATCC 700720, Thermus thermophilus DSM 579, Thermus thermophilus ATCC 27634, Escherichia coli, Escherichia coli BW25113, Haloferax volcanii, Haloferax volcanii NCIMB 2012, Haloferax volcanii JCM 8879, Haloferax volcanii DS2, Haloferax volcanii DSM 3757, Haloferax volcanii ATCC 29605, Haloferax volcanii NBRC 14742, Haloferax volcanii VKM B-1768 [Cea 2020, Thamm 2017, Hwang 2017]
- ATP + 4-amino-5-hydroxymethyl-2-methylpyrimidine -> ADP + 4-amino-2-methyl-5-(phosphooxymethyl)pyrimidine (the enzyme catalyzes an essential step for the biosynthesis of thiamin pyrophosphate); Salmonella enterica subsp. enterica serovar Typhimurium, Thermus thermophilus, Salmonella enterica subsp. enterica serovar Typhimurium SGSC1412, Salmonella enterica subsp. enterica serovar Typhimurium ATCC 700720, Thermus thermophilus DSM 579, Thermus thermophilus ATCC 27634 [Cea 2020]
- ATP + 4-amino-5-hydroxymethyl-2-methylpyrimidine -> ADP + 4-amino-2-methyl-5-(phosphooxymethyl)pyrimidine (the enzyme is involved in biosynthesis of thiamine); Haloferax volcanii, Haloferax volcanii NCIMB 2012, Haloferax volcanii JCM 8879, Haloferax volcanii DS2, Haloferax volcanii DSM 3757, Haloferax volcanii ATCC 29605, Haloferax volcanii NBRC 14742, Haloferax volcanii VKM B-1768 [Hwang 2017]
- ATP + 4-amino-5-hydroxymethyl-2-methylpyrimidine -> ADP + 4-amino-5-phosphomethyl-2-methylpyrimidine; Saccharomyces cerevisiae, Saccharomyces cerevisiae YPH500, Bacillus subtilis [Kawasaki 2005, Park 2004]
- ATP + 4-amino-5-hydroxymethyl-2-methylpyrimidine -> ADP + 4-amino-5-phosphonooxymethyl-2-methylpyrimidine; Saccharomyces cerevisiae [Haas 2005, Onozuka 2008]
- ATP + 4-amino-5-phosphomethyl-2-methylpyrimidine -> ADP + 4-amino-5-diphosphomethyl-2-methylpyrimidine (enzyme also performs the reaction of EC 2.7.4.7, phosphomethylpyrimidine kinase); Saccharomyces cerevisiae, Saccharomyces cerevisiae YPH500, Bacillus subtilis [Kawasaki 2005, Park 2004]

Substrates and products:
- Thi20p is involved in thiamine synthesis from pyrithiamin and oxythiamin; Saccharomyces cerevisiae [Onozuka 2008]
- bifunctional hydroxymethylpyrimidine kinase/phosphomethylpyrimidine kinase; Escherichia coli, Escherichia coli BL21(DE3) (pLysS) [Mizote 1999]
- bifunctional hydroxypyrimidine kinase/thiamin-phosphate pyrophosphorylase; Brassica napus [Kim 1998]
- enzyme is probably different from previously isolated HMP kinase, because the subunit molecular masses are significantly different; Escherichia coli [Reddick 1998]
- no activity with pyridoxal, pyridoxine, or pyridoxamine; Bacillus subtilis [Park 2004]
- pyridoxine, pyridoxal, and pyridoxamine are no substrates; Plasmodium falciparum [Wrenger 2006]
- the enzyme performs double phosphorylation on 4-amino-5-hydroxymethyl-2-methylpyrimidine (HMP); Escherichia coli, Escherichia coli BW25113 [Thamm 2017]
- the enzyme performs double phosphorylation on 4-amino-5-hydroxymethyl-2-methylpyrimidine (HMP), it is specific for HMP and does not use pyridoxal-like molecules (pyridoxal (PL), pyridoxine (PN) and pyridoxamine (PM)) as substrates; Salmonella enterica subsp. enterica serovar Typhimurium, Thermus thermophilus, Salmonella enterica subsp. enterica serovar Typhimurium SGSC1412, Salmonella enterica subsp. enterica serovar Typhimurium ATCC 700720, Thermus thermophilus DSM 579, Thermus thermophilus ATCC 27634 [Cea 2020]
- the isozymes Thi20p and Thi21p are bifunctional and show both phosphomethylpyrimidine kinase, EC 2.7.4.7, and hydroxymethylpyrimidine kinase, EC 2.7.1.49, activity, Thi20p exhibits higher activity than Thi21p; Saccharomyces cerevisiae, Saccharomyces cerevisiae YPH500 [Kawasaki 2005]
- ATP + 2-methyl-4-amino-5-hydroxymethylpyrimidine -> ADP + 2-methyl-4-amino-5-phosphomethylpyrimidine; Arabidopsis thaliana, Brassica napus, Saccharomyces cerevisiae, Escherichia coli, Escherichia coli BL21(DE3) (pLysS), Zea mays, Rhizobium leguminosarum [Kim 1998, Lewin 1961, Mizote 1989, Reddick 1998, Mizote 1999, Rapala-Kozik 2007, Karunakaran 2006]
- ATP + 2-methyl-4-amino-5-hydroxymethylpyrimidine => ADP + 2-methyl-4-amino-5-phosphomethylpyrimidine; Plasmodium falciparum [Wrenger 2006]
- ATP + 2-methyl-4-amino-5-phosphomethylpyrimidine => ADP + 2-methyl-4-amino-5-diphosphomethylpyrimidine (the enzyme shows lower affinity to 2-methyl-4-amino-5-hydroxymethylpyrimidine monophosphate than to 2-methyl-4-amino-5-hydroxymethylpyrimidine); Plasmodium falciparum [Wrenger 2006]
- ATP + 4-amino-2-methyl-5-(phosphooxymethyl)pyrimidine -> ADP + 4-amino-2-methyl-5-(diphosphooxymethyl)pyrimidine (reaction of EC 2.7.4.7); Salmonella enterica subsp. enterica serovar Typhimurium, Thermus thermophilus, Salmonella enterica subsp. enterica serovar Typhimurium SGSC1412, Salmonella enterica subsp. enterica serovar Typhimurium ATCC 700720, Thermus thermophilus DSM 579, Thermus thermophilus ATCC 27634, Escherichia coli, Escherichia coli BW25113, Haloferax volcanii, Haloferax volcanii NCIMB 2012, Haloferax volcanii JCM 8879, Haloferax volcanii DS2, Haloferax volcanii DSM 3757, Haloferax volcanii ATCC 29605, Haloferax volcanii NBRC 14742, Haloferax volcanii VKM B-1768 [Cea 2020, Thamm 2017, Hwang 2017]
- ATP + 4-amino-5-hydroxy-2-methylpyrimidine -> ADP + 4-amino-2-methyl-5-phosphopyrimidine; Saccharomyces cerevisiae [Lewin 1961]
- ATP + 4-amino-5-hydroxymethyl-2-methylpyrimidine -> ADP + 4-amino-5-phosphomethyl-2-methylpyrimidine; Staphylococcus aureus [Nodwell 2014]
- ATP + bacimethrin -> ADP + ?; Plasmodium falciparum [Wrenger 2006]
- ATP + pyridoxal -> ADP + pyridoxal 5'-phosphate; Escherichia coli [Mizote 1989]
- ATP + pyridoxal -> ADP + pyridoxal 5'-phosphate (reaction of EC 2.7.1.35); Staphylococcus aureus, Staphylococcus aureus ATCC 700699 [Nodwell 2014]
- ATP + pyridoxamine -> ADP + pyridoxamine 5'-phosphate; Escherichia coli [Mizote 1989]
- ATP + pyridoxine -> ADP + pyridoxine 5'-phosphate; Escherichia coli [Mizote 1989, Reddick 1998]
- ATP + pyridoxine -> ADP + pyridoxine 5'-phosphate (reaction of EC 2.7.1.35); Staphylococcus aureus [Nodwell 2014]
- CTP + 5-hydroxy-2-methylpyrimidine -> CDP + 2-methyl-5-phosphopyrimidine; Saccharomyces cerevisiae [Lewin 1961]
- GTP + 5-hydroxy-2-methylpyrimidine -> GDP + 2-methyl-5-phosphopyrimidine; Saccharomyces cerevisiae [Lewin 1961]
- UTP + 5-hydroxy-2-methylpyrimidine -> UDP + 5-hydroxy-2-methylpyrimidine monophosphate; Saccharomyces cerevisiae [Lewin 1961]

Cofactors:
- ATP; Saccharomyces cerevisiae, Bacillus subtilis, Zea mays, Plasmodium falciparum, Rhizobium leguminosarum [Kawasaki 2005, Park 2004, Rapala-Kozik 2007, Wrenger 2006, Karunakaran 2006]

Metals and ions:
- no metal requirement; Saccharomyces cerevisiae [Lewin 1961]
- Mg2+ (MgCl2 at 2 mM); Bacillus subtilis [Park 2004]
- Mg2+ (at 20 mM MgCl2); Saccharomyces cerevisiae [Kawasaki 2005]
- Mg2+ (required); Salmonella enterica subsp. enterica serovar Typhimurium, Thermus thermophilus, Escherichia coli, Haloferax volcanii [Cea 2020, Thamm 2017, Hwang 2017]

Inhibitors (-):
- stable to treatment with p-hydroxymercuribenzoate; Saccharomyces cerevisiae [Lewin 1961]
- (6R)-6-[(2E)-4-oxo-6-phenylhex-2-en-1-yl]-5,6-dihydro-2H-pyran-2-one lactone isolated from Cryptocarya rugulosa, covalent inhibition; Staphylococcus aureus [Nodwell 2012]
- (6R)-6-[(2E)-6-(4-ethynylphenyl)-4-oxohex-2-en-1-yl]-5,6-dihydro-2H-pyran-2-one derivative of a lactone isolated from Cryptocarya rugulosa, covalent inhibition; Staphylococcus aureus [Nodwell 2012]
- (6S)-6-[(2E)-6-(4-ethynylphenyl)-4-oxohex-2-en-1-yl]tetrahydro-2H-pyran-2-one derivative of a lactone isolated from Cryptocarya rugulosa, covalent inhibition; Staphylococcus aureus [Nodwell 2012]
- 2-methyl-4-amino-5-hydroxymethylpyrimidine (competitive inhibition); Escherichia coli [Mizote 1989]
- pyridoxine (inhibits competitively the phosphorylation of 2-methyl-4-amino-5-hydroxymethylpyrimidine); Escherichia coli [Mizote 1989]
- rugulactone (selectively modifies the enzyme not at the active site cysteine, but on a remote cysteine residue); Staphylococcus aureus [Nodwell 2014]

Ki:
- 0.0027 mM for pyridoxine (pH 6.2, 37°C); Escherichia coli [Mizote 1989]
- 0.09 mM for 2-methyl-4-amino-5-hydroxymethylpyrimidine (pH 6.2, 37°C); Escherichia coli [Mizote 1989]

KM:
- kinetic analysis, Michaelis-Menten model, ordered sequential kinetic mechanism; Salmonella enterica subsp. enterica serovar Typhimurium, Thermus thermophilus [Cea 2020]
- 0.00104 mM for 4-Amino-5-hydroxymethyl-2-methylpyrimidine (pH 7.5, temperature not specified in the publication, recombinant enzyme ThiD); Escherichia coli [Thamm 2017]
- 0.01 mM for 4-Amino-5-hydroxymethyl-2-methylpyrimidine (pH 8.0, 25°C); Thermus thermophilus [Cea 2020]
- 0.012 mM for 2-methyl-4-amino-5-hydroxymethylpyrimidine (apparent value, in 100 mM triethanolamine or 50 mM potassium phosphate buffer, pH 7.5, 1 mM MgCl2, 500 mM ATP and 100 mM substrate); Plasmodium falciparum [Wrenger 2006]
- 0.017 mM for 4-Amino-5-hydroxymethyl-2-methylpyrimidine (pH 8.0, 25°C); Salmonella enterica subsp. enterica serovar Typhimurium [Cea 2020]
- 0.0285 mM for pyridoxine (pH 8.0, 25°C); Escherichia coli [Reddick 1998]
- 0.0335 mM for 2-methyl-4-amino-5-hydroxymethylpyrimidine (pH 8.0, 25°C); Escherichia coli [Reddick 1998]
- 0.066 mM for pyridoxine (pH 6.2, 37°C); Escherichia coli [Mizote 1989]
- 0.11 mM for 2-methyl-4-amino-5-hydroxymethylpyrimidine (pH 6.2, 37°C); Escherichia coli [Mizote 1989]
- 0.111 mM for pyridoxal (wild-type, pH not specified in the publication, temperature not specified in the publication); Staphylococcus aureus [Nodwell 2014]
- 0.117 mM for ATP (apparent value, in 100 mM triethanolamine or 50 mM potassium phosphate buffer, pH 7.5, 1 mM MgCl2, 500 mM ATP and 100 mM substrate); Plasmodium falciparum [Wrenger 2006]
- 0.1431 mM for ATP (pH 8.0, 25°C); Escherichia coli [Reddick 1998]
- 0.24 mM for pyridoxal (pH 6.2, 37°C); Escherichia coli [Mizote 1989]
- 0.26 mM for pyridoxal (mutant C214D, pH not specified in the publication, temperature not specified in the publication); Staphylococcus aureus [Nodwell 2014]
- 0.7 mM for ATP (pH 8.0, 25°C); Thermus thermophilus [Cea 2020]
- 0.74 mM for ATP (pH 7.0, 25°C, recombinant enzyme, MgATP); Salmonella enterica subsp. enterica serovar Typhimurium [Cea 2020]
- 0.74 mM for ATP (pH 8.0, 25°C); Salmonella enterica subsp. enterica serovar Typhimurium [Cea 2020]
- 1.51 mM for pyridoxine (mutant C110A, pH not specified in the publication, temperature not specified in the publication); Staphylococcus aureus [Nodwell 2014]
- 1.85 mM for 4-Amino-5-hydroxymethyl-2-methylpyrimidine (mutant C110A, pH not specified in the publication, temperature not specified in the publication); Staphylococcus aureus [Nodwell 2014]
- 1.99 mM for 4-Amino-5-hydroxymethyl-2-methylpyrimidine (wild-type, pH not specified in the publication, temperature not specified in the publication); Staphylococcus aureus [Nodwell 2014]
- 17 mM for 4-Amino-5-hydroxymethyl-2-methylpyrimidine (pH 7.0, 25°C, recombinant enzyme); Salmonella enterica subsp. enterica serovar Typhimurium [Cea 2020]
- 2.07 mM for pyridoxine (wild-type, pH not specified in the publication, temperature not specified in the publication); Staphylococcus aureus [Nodwell 2014]
- 2.4 mM for pyridoxamine (pH 6.2, 37°C); Escherichia coli [Mizote 1989]

kcat:
- 0.015 s-1 for pyridoxine (mutant C110A, pH not specified in the publication, temperature not specified in the publication); Staphylococcus aureus [Nodwell 2014]
- 0.016 s-1 for pyridoxine (wild-type, pH not specified in the publication, temperature not specified in the publication); Staphylococcus aureus [Nodwell 2014]
- 0.044 s-1 for 4-Amino-5-hydroxymethyl-2-methylpyrimidine (mutant C110A, pH not specified in the publication, temperature not specified in the publication); Staphylococcus aureus [Nodwell 2014]
- 0.045 s-1 for 4-Amino-5-hydroxymethyl-2-methylpyrimidine (wild-type, pH not specified in the publication, temperature not specified in the publication); Staphylococcus aureus [Nodwell 2014]
- 0.07 s-1 for 2-methyl-4-amino-5-hydroxymethylpyrimidine (apparent value, in 100 mM triethanolamine or 50 mM potassium phosphate buffer, pH 7.5, 1 mM MgCl2, 500 mM ATP and 100 mM substrate); Plasmodium falciparum [Wrenger 2006]
- 0.165 s-1 for pyridoxal (wild-type, pH not specified in the publication, temperature not specified in the publication); Staphylococcus aureus [Nodwell 2014]
- 0.285 s-1 for 4-Amino-5-hydroxymethyl-2-methylpyrimidine (pH 7.5, temperature not specified in the publication, recombinant enzyme ThiD); Escherichia coli [Thamm 2017]
- 0.328 s-1 for pyridoxal (mutant C214D, pH not specified in the publication, temperature not specified in the publication); Staphylococcus aureus [Nodwell 2014]
- 0.36 s-1 for pyridoxine (pH 8.0, 25°C); Escherichia coli [Reddick 1998]
- 0.43 s-1 for 2-methyl-4-amino-5-hydroxymethylpyrimidine (pH 8.0, 25°C); Escherichia coli [Reddick 1998]
- 0.43 s-1 for ATP (pH 8.0, 25°C); Escherichia coli [Reddick 1998]

kcat/KM:
- 274.04 mM-1 s-1 for 4-Amino-5-hydroxymethyl-2-methylpyrimidine (pH 7.5, temperature not specified in the publication, recombinant enzyme ThiD); Escherichia coli [Thamm 2017]

Specific activity:
- thiamine synthesis from hydroxymethylpyrimidine activities in wild-type and mutant strains; Saccharomyces cerevisiae [Kawasaki 2005]
- 0.108 µmol/min/mg (using 2-methyl-4-amino-5-hydroxymethylpyrimidine as a substrate, at 37°C); Plasmodium falciparum [Wrenger 2006]
- 0.169 µmol/min/mg (using bacimethrin as a substrate, at 37°C); Plasmodium falciparum [Wrenger 2006]
- 0.329 µmol/min/mg; Escherichia coli [Mizote 1999]
- 4.344 µmol/min/mg; Escherichia coli [Mizote 1989]

Function:
- experimental resurrection of the last common ancestor of the hydroxymethyl pyrimidine kinase group based on comparison of hydroxymethyl pyrimidine and pyridoxal kinases. Probably the last common ancestor was not able to use pyridoxal under physiological conditions. The pyridoxal kinase activity present in the current bifunctional enzymes must have appeared in a convergent event independently of the pyridoxal kinase activity of pdxY and pdxK genes. Substrate pyridoxal is 8-times less preferred than the phosphorylation of hydroxymethyl pyrimidine by the last ancestor; Salmonella enterica subsp. enterica serovar Typhimurium [Castro-Fernandez 2014]
- molecular dynamics simulation shows that Salmonella typhimurium StHMPPK and Thermus thermophilus TtHMPPK have striking differences in their conformational flexibility, which can be correlated with the hydrophobic packing and electrostatic interaction network given mainly by salt bridge bonds, but interestingly not by the number of hydrogen bond interactions as reported for other thermophilic enzymes, stucture comparisons, all-atom explicit solvent molecular dynamics simulation of StHMPPK and TtHMPPK, overview; Salmonella enterica subsp. enterica serovar Typhimurium, Thermus thermophilus [Cea 2020]
- evolution (ThiD is a member of the ribokinase family, but differs from other members in catalyzing two consecutive phosphorylations. The other members of the family catalyze only the phosphorylation of a hydroxymethyl group to give a monophosphate, i.e. the equivalent of the HMP kinase reaction. The HMP kinase activity of ThiD is hence presumably ancestral and the HMP-P kinase activity is an evolutionary novelty); Escherichia coli [Thamm 2017]
- evolution (ThiN is a versatile domain of transcriptional repressors and catalytic enzymes of thiamine biosynthesis in archaea, residues that distinguish catalytic from noncatalytic ThiN domains, overview. Structural architecture comparisons of ThiD, ThiE, and ThiN domain-containing proteins in select haloarchaea); Haloferax volcanii [Hwang 2017]
- metabolism (the enzyme is involved in the de novo pathway of thiamine biosynthesis in Haloferax volcanii. Thiamine biosynthesis in archaea is regulated by a transcriptional repressor, ThiR, and not by a riboswitch); Haloferax volcanii [Hwang 2017]
- metabolism (the enzyme takes part in the bacterial thiamin biosynthesis and salvage pathways, overview); Escherichia coli [Thamm 2017]
- metabolism (the salvage of HMP is accomplished by its phosphorylation to HMP-P by the HMP kinase activity (HMPK)); Salmonella enterica subsp. enterica serovar Typhimurium, Thermus thermophilus [Cea 2020]
- physiological function (the bifunctional canonical kinase (ThiD) that converts the thiamin biosynthesis intermediate hydroxymethylpyrimidine (HMP) monophosphate into the diphosphate (EC 2.7.4.7) can also very efficiently convert free HMP into the monophosphate (EC 2.7.1.49) in prokaryotes, plants, and fungi. This HMP kinase activity enables salvage of HMP, but it is not substrate-specific and so allows toxic HMP analogues and damage products to infiltrate the thiamin biosynthesis pathway); Escherichia coli [Thamm 2017]
- physiological function (the enzyme catalyzes an essential step for the biosynthesis of thiamin pyrophosphate); Salmonella enterica subsp. enterica serovar Typhimurium, Thermus thermophilus [Cea 2020]
- physiological function (the enzyme is involved in biosynthesis of thiamine); Haloferax volcanii [Hwang 2017]
- physiological function (the hydroxymethylpyrimidine phosphate kinases (HMPPK) encoded by the thiD gene are involved in the thiamine biosynthesis pathway, can perform two consecutive phosphorylations of 4-amino-5-hydroxymethyl-2-methyl pyrimidine (HMP) and are found in thermophilic and mesophilic bacteria. The enzyme StHMPPK is able to catalyze two related reactions in consecutive steps, besides the phosphorylation of HMP to give HMP-P, the same enzyme catalyzes the phosphorylation of its reaction product to generate hydroxymethylpyrimidine pyrophosphate (HMPPK, EC 2.7.4.7) being this last reaction an essential step for the biosynthesis of thiamin diphosphate); Salmonella enterica subsp. enterica serovar Typhimurium [Cea 2020]
- physiological function (the hydroxymethylpyrimidine phosphate kinases (HMPPK) encoded by the thiD gene are involved in the thiamine biosynthesis pathway, can perform two consecutive phosphorylations of 4-amino-5-hydroxymethyl-2-methyl pyrimidine (HMP) and are found in thermophilic and mesophilic bacteria. The enzyme TtHMPPK is able to catalyze two related reactions in consecutive steps, besides the phosphorylation of HMP to give HMP-P, the same enzyme catalyzes the phosphorylation of its reaction product to generate hydroxymethylpyrimidine pyrophosphate (HMPPK, EC 2.7.4.7) being this last reaction an essential step for the biosynthesis of thiamin diphosphate); Thermus thermophilus [Cea 2020]

Localisation:
- cytosol; Escherichia coli [Mizote 1989]
- plastid; Arabidopsis thaliana, Brassica napus [Kim 1998]

Source tissue:
- leaf; Brassica napus, Zea mays [Kim 1998, Rapala-Kozik 2007]
- root; Brassica napus [Kim 1998]
- stem; Brassica napus [Kim 1998]

Variants:
- construction of a thiD knockout mutant strain, complementation of the Escherichia coli DELTA thiD knockout mutant is possible by heterologous expression of gene ThiD2, ThiD2 proteins catalyze phosphorylation of HMP monophosphate, but not of HMP or its toxic analogues and damage products such as bacimethrin and 5-(hydroxymethyl)-2-methylpyrimidin-4-ol. As strictly monofunctional HMP monophosphate kinases (EC 2.7.4.7), ThiD2 proteins eliminate a potentially fatal vulnerability of canonical ThiD, at the cost of the ability to reclaim HMP formed by thiamin turnover; Escherichia coli [Thamm 2017]
- phosphomethylpyrimidine kinase activity, EC 2.7.4.7, is abolished in C-terminally truncated isozymes Thi20p and Thi21p, the mutant yeast strains sow no thiamin phosphate synthesis activity; Saccharomyces cerevisiae [Kawasaki 2005]
- C110A (residue C110 is mandatory for pyridoxal, but not for pyridoxine, or 4-amino-5-hydroxymethyl-2-methylpyrimidine turnover); Staphylococcus aureus [Nodwell 2014]
- C214A (mutant does not turn over pyridoxal, pyridoxine, or 4-amino-5-hydroxymethyl-2-methylpyrimidine. Residue C214 acts as the catalytic base in the phosphorylation reaction); Staphylococcus aureus [Nodwell 2014]
- M134K (detrimental to HMP kinase activity); Zea mays [Rapala-Kozik 2007]
- M134K/T472D (double mutant with 25% activity compared to the wild type enzyme); Zea mays [Rapala-Kozik 2007]
- Q373L (30% reduced HMP kinase activity); Zea mays [Rapala-Kozik 2007]
- Q98L (detrimental to HMP kinase activity); Zea mays [Rapala-Kozik 2007]
- Q98L/Q373L (double mutant with 10% activity compared to the wild type enzyme); Zea mays [Rapala-Kozik 2007]
- S444A (without any effect on activity); Zea mays [Rapala-Kozik 2007]
- T472D (50% reduced HMP kinase activity); Zea mays [Rapala-Kozik 2007]

Subunits:
- x * 65000, recombinant His-tagged isozymes Thi20p or Thi21p, SDS-PAGE; Saccharomyces cerevisiae [Kawasaki 2005]
- dimer (2 * 35000, gel filtration); Plasmodium falciparum [Wrenger 2006]
- dimer (2 * 47500, gel filtration); Zea mays [Rapala-Kozik 2007]
- monomer (1 * 27500, SDS-PAGE); Escherichia coli [Mizote 1999]
- monomer (1 * 43000-44000, SDS-PAGE); Escherichia coli [Mizote 1989]
- tetramer (4 * 33000, SDS-PAGE); Escherichia coli [Reddick 1998]
- tetramer (4 * 33534, predicted from amino acid sequence); Escherichia coli [Reddick 1998]

Molecular weight:
- gel filtration indicates the enzyme is tetrameric in the native state; Escherichia coli [Reddick 1998]
- 27500 Da (SDS-PAGE); Escherichia coli [Mizote 1999]
- 31000 Da (gel filtration); Escherichia coli [Mizote 1999]
- 33000 Da (4 * 33000, SDS-PAGE); Escherichia coli [Reddick 1998]
- 33534 Da (4 * 33534, predicted from amino acid sequence); Escherichia coli [Reddick 1998]
- 35000 Da (calculated from amino acid sequence); Plasmodium falciparum [Wrenger 2006]
- 43000-44000 Da (gel filtration); Escherichia coli [Mizote 1989]
- 47500 Da (2 * 47500, gel filtration); Zea mays [Rapala-Kozik 2007]
- 57800 Da (calculated from amino acid sequence); Zea mays [Rapala-Kozik 2007]
- 65000 Da (x * 65000, recombinant His-tagged isozymes Thi20p or Thi21p, SDS-PAGE); Saccharomyces cerevisiae [Kawasaki 2005]
- 95000 Da (gel filtration); Zea mays [Rapala-Kozik 2007]

References:
[Kim 1998] Kim, Y.S.; Nosaka, K.; Downs, D.M.; Kwak, J.M.; Park, D.; Chung, I.K.; Nam, H.G. A Brassica cDNA clone encoding a bifunctional hydroxymethylpyrimidine kinase/thiamin-phosphate pyrophosphorylase involved in thiamin biosynthesis (1998), Plant Mol. Biol., 37, 955-966.
[Lewin 1961] Lewin, L.M.; Brown, G.M. The biosynthesis of thiamine. III. Mechanism of enzymatic formation of the pyrophosphate ester of 2-methyl-4-amino-5-hydroxymethylpyrimidine (1961), J. Biol. Chem., 236, 2768-2771.
[Mizote 1989] Mizote, T.; Nakayama, H. Purification and properties of hydroxymethylpyrimidine kinase from Escherichia coli (1989), Biochim. Biophys. Acta, 991, 109-113.
[Reddick 1998] Reddick, J.J.; Kinsland, C.; Nicewonger, R.; Christian, T.; Downs, D.M.; Winkler, M.E.; Begley, T.P. Overexpression, purification and characterization of two pyrimidine kinases involved in the biosynthesis of thiamin: 4-amino-5-hydroxymethyl-2-methylpyrimidine kinase and 4-amino-5-hydroxymethyl-2-methylpyrimidine phosphate kinase (1998), Tetrahedron, 54, 15983-15991.
[Mizote 1999] Mizote, T.; Tsuda, M.; Smith, D.D.; Nakayama, H.; Nakazawa, T. Cloning and characterization of the thiD/J gene of Escherichia coli encoding a thiamin-synthesizing bifunctional enzyme, hydroxymethylpyrimidine kinase/phosphomethylpyrimidine kinase (1999), Microbiology, 145, 495-501.
[Haas 2005] Haas, A.L.; Laun, N.P.; Begley, T.P. Thi20, a remarkable enzyme from Saccharomyces cerevisiae with dual thiamin biosynthetic and degradation activities (2005), Bioorg. Chem., 33, 338-344.
[Kawasaki 2005] Kawasaki, Y.; Onozuka, M.; Mizote, T.; Nosaka, K. Biosynthesis of hydroxymethylpyrimidine pyrophosphate in Saccharomyces cerevisiae (2005), Curr. Genet., 47, 156-162.
[Park 2004] Park, J.H.; Burns, K.; Kinsland, C.; Begley, T.P. Characterization of two kinases involved in thiamine pyrophosphate and pyridoxal phosphate biosynthesis in Bacillus subtilis: 4-amino-5-hydroxymethyl-2methylpyrimidine kinase and pyridoxal kinase (2004), J. Bacteriol., 186, 1571-1573.
[Rapala-Kozik 2007] Rapala-Kozik, M.; Olczak, M.; Ostrowska, K.; Starosta, A.; Kozik, A. Molecular characterization of thi3 gene involved in thiamine biosynthesis in Zea mays: cDNA sequence and enzymatic and structural properties of recombinant bifunctional protein with 4-amino-5-hydroxymethyl-2-methylpyrimidine (phosphate) kinase and thiamin (2007), Biochem. J., 408, 149-159.
[Wrenger 2006] Wrenger, C.; Eschbach, M.L.; Mueller, I.B.; Laun, N.P.; Begley, T.P.; Walter, R.D. Vitamin B1 de novo synthesis in the human malaria parasite Plasmodium falciparum depends on external provision of 4-amino-5-hydroxymethyl-2-methylpyrimidine (2006), Biol. Chem., 387, 41-51.
[Karunakaran 2006] Karunakaran, R.; Ebert, K.; Harvey, S.; Leonard, M.E.; Ramachandran, V.; Poole, P.S. Thiamine is synthesized by a salvage pathway in Rhizobium leguminosarum bv. viciae strain 3841 (2006), J. Bacteriol., 188, 6661-6668.
[Onozuka 2008] Onozuka, M.; Konno, H.; Kawasaki, Y.; Akaji, K.; Nosaka, K. Involvement of thiaminase II encoded by the THI20 gene in thiamin salvage of Saccharomyces cerevisiae (2008), FEMS Yeast Res., 8, 266-275.
[French 2011] French, J.B.; Begley, T.P.; Ealick, S.E. Structure of trifunctional THI20 from yeast (2011), Acta Crystallogr. Sect. D, 67, 784-791.
[Nodwell 2012] Nodwell, M.B.; Menz, H.; Kirsch, S.F.; Sieber, S.A. Rugulactone and its analogues exert antibacterial effects through multiple mechanisms including inhibition of thiamine biosynthesis (2012), ChemBioChem, 13, 1439-1446.
[Castro-Fernandez 2014] Castro-Fernandez, V.; Bravo-Moraga, F.; Ramirez-Sarmiento, C.A.; Guixe, V.; FEBS Lett. 588, 3068-3073 (2014) Emergence of pyridoxal phosphorylation through a promiscuous ancestor during the evolution of hydroxymethyl pyrimidine kinases
[Nodwell 2014] Nodwell, M.B.; Koch, M.F.; Alte, F.; Schneider, S.; Sieber, S.A. A subfamily of bacterial ribokinases utilizes a hemithioacetal for pyridoxal phosphate salvage (2014), J. Am. Chem. Soc., 136, 4992-4999.
[Cea 2020] Cea, P.A.; Araya, G.; Vallejos, G.; Recabarren, R.; Alzate-Morales, J.; Babul, J.; Guixe, V.; Castro-Fernandez, V. Characterization of hydroxymethylpyrimidine phosphate kinase from mesophilic and thermophilic bacteria and structural insights into their differential thermal stability (2020), Arch. Biochem. Biophys., 688, 108389 .
[Thamm 2017] Thamm, A.M.; Li, G.; Taja-Moreno, M.; Gerdes, S.Y.; de Crecy-Lagard, V.; Bruner, S.D.; Hanson, A.D. A strictly monofunctional bacterial hydroxymethylpyrimidine phosphate kinase precludes damaging errors in thiamin biosynthesis (2017), Biochem. J., 474, 2887-2895 .
[Hwang 2017] Hwang, S.; Cordova, B.; Abdo, M.; Pfeiffer, F.; Maupin-Furlow, J. ThiN as a versatile domain of transcriptional repressors and catalytic enzymes of thiamine biosynthesis (2017), J. Bacteriol., 199, e00810-16 .